EC 3.2.1.74: glucan 1,4-beta-glucosidase (BRENDA) (part 4 of 4)
Reaction: (Glcbeta(1-4))r + H2O = (Glcbeta(1-4))r-1 + beta-D-glucopyranose

Subunits:
- 23000, SDS-PAGE; Caldicellulosiruptor bescii [Zverlov 1998]
- fluorescence study on interactions of alpha-crystallin with the molten globule state of the enzyme induced by guanidine hydrochloride; Thermomonospora sp. [Jagtap 2009]
- x * 112000, SDS-PAGE; Ruminococcus flavefaciens [Doerner 1994]
- x * 14200, SDS-PAGE; Thermomonospora sp. [Jagtap 2005]
- x * 20000, SDS-PAGE; Talaromyces funiculosus [Rao 1989]
- x * 29000, SDS-PAGE; Thermotoga maritima [Bronnenmeier 1995]
- x * 37000, SDS-PAGE; Fervidobacterium islandicum [Jeong 2017]
- x * 38400, calculated from amino acid sequence; uncultured bacterium [Bao 2011]
- x * 38500, SDS-PAGE; [Humicola] grisea var. thermoidea [Takashima 1996]
- x * 39000, SDS-PAGE; Trichoderma virens [Zeng 2018]
- x * 40000, SDS-PAGE; uncultured bacterium [Bao 2011]
- x * 41400, calculated from amino acid sequence; Fervidobacterium islandicum [Jeong 2017]
- x * 47300, nonglycosylated form, SDS-PAGE; Cellulomonas fimi [Gilkes 1988]
- x * 49300, glycosylated form, SDS-PAGE; Cellulomonas fimi [Gilkes 1988]
- x * 58000, SDS-PAGE; Ruminococcus albus [Ware 1990]
- x * 80000, SDS-PAGE; Pseudomonas fluorescens, Paenibacillus curdlanolyticus [Rixon 1992, Sermsathanaswadi 2017]
- x * 81200, SDS-PAGE; Komagataeibacter xylinus [Tahara 1998]
- x * 85000, SDS-PAGE; Ruminiclostridium papyrosolvens [Sharmila 1998]
- x * 87000, SDS-PAGE; Prevotella ruminicola, Thermoclostridium stercorarium [Wulff-Strobel 1995, Bronnenmeier 1991]
- x * 92804, calculated from amino acid sequence; Paenibacillus curdlanolyticus [Sermsathanaswadi 2017]
- dimer (2 * 83500); Nakazawaea wickerhamii [Himmel 1986]
- dimer (alpha,beta, 2 * 100000, SDS-PAGE); Ruminococcus albus [Ohmiya 1988b]
- homooctamer (8 * 98000, SDS-PAGE); Stereum hirsutum [Nguyen 2010]
- monomer (1 * 76000, SDS-PAGE); Fibrobacter succinogenes subsp. succinogenes S85 [Qi 2008]

Molecular weight:
- 70000 g/mol; Trichoderma reesei [Schmid 1989]
- 100000 Da (alpha,beta, 2 * 100000, SDS-PAGE); Ruminococcus albus [Ohmiya 1988b]
- 112000 Da (x * 112000, SDS-PAGE); Ruminococcus flavefaciens [Doerner 1994]
- 130300 Da (gel filtration); Gecarcoidea natalis [Allardyce 2010]
- 14200 Da (x * 14200, SDS-PAGE); Thermomonospora sp. [Jagtap 2005]
- 151000 Da (gel filtration); Nakazawaea wickerhamii [Himmel 1986]
- 169300 Da (calculated from amino acid sequence); Gecarcoidea natalis [Allardyce 2010]
- 20000 Da (x * 20000, SDS-PAGE); Talaromyces funiculosus [Rao 1989]
- 200000 Da (gel filtration); Ruminococcus albus [Ohmiya 1988b]
- 23000 Da (23000, SDS-PAGE); Caldicellulosiruptor bescii [Zverlov 1998]
- 29000 Da (x * 29000, SDS-PAGE); Thermotoga maritima [Bronnenmeier 1995]
- 38400 Da (x * 38400, calculated from amino acid sequence); uncultured bacterium [Bao 2011]
- 40000 Da (x * 40000, SDS-PAGE); uncultured bacterium [Bao 2011]
- 42000 Da (P-42, SDS-PAGE); Irpex lacteus [Hamada 2001]
- 47300 Da (x * 47300, nonglycosylated form, SDS-PAGE); Cellulomonas fimi [Gilkes 1988]
- 48600 Da (ultracentrifugation); Sporotrichum pulverulentum [Eriksson 1975]
- 49300 Da (x * 49300, glycosylated form, SDS-PAGE); Cellulomonas fimi [Gilkes 1988]
- 51570 Da (calculated); Clostridium cellulovorans [Kosugi 2006]
- 53000 Da (Ex-1, SDS-PAGE); Irpex lacteus [Hamada 2001]
- 53000 Da (isoenzyme II); Irpex lacteus [Hamada 1999]
- 56000 Da (isoenzyme I); Irpex lacteus [Hamada 1999]
- 58000 Da (x * 58000, SDS-PAGE); Ruminococcus albus [Ware 1990]
- 62000 Da (calculation from sequence of amino acids); Vibrio cholerae serotype O1 [Park 2002]
- 64000 Da (gel filtration); Ruminococcus albus [Ware 1990]
- 65000 Da (SDS-PAGE); Vibrio cholerae serotype O1 [Park 2002]
- 65000 Da (gel filtration); Talaromyces funiculosus [Wood 1982]
- 76000 Da (1 * 76000, SDS-PAGE); Fibrobacter succinogenes subsp. succinogenes S85 [Qi 2008]
- 77000 Da (sequence analysis); Fibrobacter succinogenes subsp. succinogenes S85 [Qi 2008]
- 780000 Da (gel filtration); Stereum hirsutum [Nguyen 2010]
- 80000 Da (x * 80000, SDS-PAGE); Pseudomonas fluorescens [Rixon 1992]
- 81200 Da (x * 81200, SDS-PAGE); Komagataeibacter xylinus [Tahara 1998]
- 83500 Da (2 * 83500); Nakazawaea wickerhamii [Himmel 1986]
- 85000 Da (x * 85000, SDS-PAGE); Ruminiclostridium papyrosolvens [Sharmila 1998]
- 87000 Da (x * 87000, SDS-PAGE); Prevotella ruminicola, Thermoclostridium stercorarium [Wulff-Strobel 1995, Bronnenmeier 1991]
- 88000 Da (SDS-PAGE); Chaetomium globosum [El-Gindy 2003]
- 98000 Da (8 * 98000, SDS-PAGE); Stereum hirsutum [Nguyen 2010]

pH optimum:
- 4.3; Nakazawaea wickerhamii [Himmel 1986]
- 4.5; Trichoderma reesei, Stereum hirsutum [Schmid 1989, Nguyen 2010]
- 4.6 (assay at, optimal for 4-nitrophenol beta-D-glucopyranoside as substrate); uncultured rumen bacterium [Bao 2012]
- 4.6 (assay at, optimal for 4-nitrophenyl beta-D-glucopyranoside as substrate); uncultured rumen bacterium [Bao 2012]
- 5; Talaromyces funiculosus, Ruminiclostridium papyrosolvens, Fervidobacterium islandicum [Rao 1989, Wood 1982, Sharmila 1998, Jeong 2017]
- 5 (Ex-1, carboxymethyl cellulose as substrate); Irpex lacteus [Hamada 2001]
- 5 (P-42, carboxymethyl cellulose as substrate); Irpex lacteus [Hamada 2001]
- 5 (assay at); Neurospora crassa, Aspergillus sp., Penicillium sp., Exophiala sp., Trichoderma reesei, Phanerodontia chrysosporium, Cladosporium sp., Alternaria sp., Fusarium sp., Aureobasidium sp., Chloridium sp., Trichoderma sp., Phoma sp., Postia placenta, Bipolaris sp., Epicoccum sp., Dothideomycetes sp., Microdochium sp., Nigrospora sp., Arthrinium sp., Cephalosporium sp., Sporothrix sp., Minimidochium sp. TMS-2011, Cordyceps sp. [Shrestha 2015]
- 5 (both isoenzymes); Irpex lacteus [Hamada 1999]
- 5-6; Caldicellulosiruptor bescii, Thermoclostridium stercorarium [Zverlov 1998, Bronnenmeier 1991]
- 5.2 (at 50ºC); Chaetomium globosum [El-Gindy 2003]
- 5.5; Komagataeibacter xylinus [Tahara 1998]
- 5.5-6.5 (using 4-nitrophenyl beta-D-cellobioside as substrate); uncultured bacterium [Bao 2011]
- 6; Clostridium cellulovorans [Kosugi 2006]
- 6-6.5; Vibrio cholerae serotype O1 [Park 2002]
- 6-6.5 (50ºC); Thermobifida fusca [Irwin 2000]
- 6-7.5; Thermotoga maritima [Bronnenmeier 1995]
- 6.5; Ruminococcus albus, Fibrobacter succinogenes subsp. succinogenes S85 [Ohmiya 1988a, Ware 1990, Qi 2008]
- 6.5 (using carboxymethylcellulose as substrate); uncultured bacterium [Bao 2011]
- 6.8; Ruminococcus albus [Ohmiya 1988b]
- 7; Trichoderma virens [Zeng 2018]
- 7 (for both cellulase and xylanase activity); Thermomonospora sp. [Jagtap 2005]

pH range:
- 4-5 (84% and 86% of the maximum activity appears at pH 4.0 and 5.0, respectively); Stereum hirsutum [Nguyen 2010]
- 5-8; Clostridium cellulovorans [Kosugi 2006]
- 5-9 (retaines more than 50% of activity, 50ºC); Thermobifida fusca [Irwin 2000]
- 6-12 (more than 60% activity between pH 6.0 and 12.0); Trichoderma virens [Zeng 2018]

Temperature optimum:
- 30-35 °C; Ruminococcus albus [Ohmiya 1988a]
- 37 °C; Ruminococcus albus, Fibrobacter succinogenes subsp. succinogenes S85 [Ohmiya 1988b, Qi 2008]
- 37 °C (assay at); Neurospora crassa, Aspergillus sp., Penicillium sp., Exophiala sp., Trichoderma reesei, Phanerodontia chrysosporium, Cladosporium sp., Alternaria sp., Fusarium sp., Aureobasidium sp., Chloridium sp., Trichoderma sp., Phoma sp., Postia placenta, Bipolaris sp., Epicoccum sp., Dothideomycetes sp., Microdochium sp., Nigrospora sp., Arthrinium sp., Cephalosporium sp., Sporothrix sp., Minimidochium sp. TMS-2011, Cordyceps sp. [Shrestha 2015]
- 37-42 °C; Vibrio cholerae serotype O1 [Park 2002]
- 40 °C; Komagataeibacter xylinus, Trichoderma virens [Tahara 1998, Zeng 2018]
- 40 °C (assay at, optimal for 4-nitrophenyl beta-D-glucopyranoside); uncultured rumen bacterium [Bao 2012]
- 42 °C (assay at, optimal for 4-nitrophenyl beta-D-glucopyranoside as substrate); uncultured rumen bacterium [Bao 2012]
- 45 °C; Ruminococcus albus [Ware 1990]
- 45 °C (pH 5.2); Chaetomium globosum [El-Gindy 2003]
- 50 °C; Nakazawaea wickerhamii, Talaromyces funiculosus, Ruminiclostridium papyrosolvens, Thermomonospora sp., Clostridium cellulovorans [Himmel 1986, Rao 1989, Sharmila 1998, Jagtap 2005, Kosugi 2006]
- 50 °C (Ex-1, carboxymethyl cellulose as substrate); Irpex lacteus [Hamada 2001]
- 50 °C (P-42, carboxymethyl cellulose as substrate); Irpex lacteus [Hamada 2001]
- 50 °C (both isoenzymes); Irpex lacteus [Hamada 1999]
- 60 °C; Aspergillus fumigatus [Valino 2000]
- 60 °C (using carboxymethylcellulose as substrate); uncultured bacterium [Bao 2011]
- 65 °C; Stereum hirsutum [Nguyen 2010]
- 65 °C (using 4-nitrophenyl beta-D-cellobioside as substrate); uncultured bacterium [Bao 2011]
- 70 °C; Trichoderma reesei, Thermoclostridium stercorarium [Schmid 1989, Bronnenmeier 1991]
- 80-90 °C; Fervidobacterium islandicum [Jeong 2017]
- 85 °C (avicelase activity); Caldicellulosiruptor bescii [Zverlov 1998]
- 95 °C; Thermotoga maritima [Bronnenmeier 1995]
- 95-100 °C (carboxymethyl cellulase activity); Caldicellulosiruptor bescii [Zverlov 1998]

Temperature range:
- 20-60 °C (more than 75% activity between 20 and 75°C); Trichoderma virens [Zeng 2018]
- 4-37 °C (stable for at least 1 h); Vibrio cholerae serotype O1 [Park 2002]
- 40 °C (incubation for 3 h, 40% loss of enzyme activity); Vibrio cholerae serotype O1 [Park 2002]
- 50-100 °C (about 30% activity at 50°C about 55% activity at 60°C, about 80% activity at 70°C, 100% activity at 80-90°C, about 30% activity at 100°C); Fervidobacterium islandicum [Jeong 2017]
- 60-70 °C (85% and 91% of the maximum activity at 60°C and 70°C, respectively); Stereum hirsutum [Nguyen 2010]
- 70 °C (incubation for 3 h, 100% loss of enzyme activity); Vibrio cholerae serotype O1 [Park 2002]

pI:
- 4 (IEF gel); Thermobifida fusca [Irwin 2000]
- 4.33 (isoelectric focusing); Thermomonospora sp. [Jagtap 2005]
- 4.9 (isoelectric focusing); Stereum hirsutum [Nguyen 2010]
- 5.27; Fibrobacter succinogenes subsp. succinogenes S85 [Qi 2008]

pH stability:
- 2-5.5 (after 24 h of incubation at 20°C, the enzyme is fairly stable at the acidic pH ranging from 3.0 to 5.5. About 15% and 76% of activity remain after incubation at pH 2.0 and 2.5, respectively); Stereum hirsutum [Nguyen 2010]
- 3-5 (isoenzyme II); Irpex lacteus [Hamada 1999]
- 3-7 (Ex-1, retains more than 80% of its maximum activity); Irpex lacteus [Hamada 2001]
- 3-9 (isoenzyme I); Irpex lacteus [Hamada 1999]
- 3.6-5.7 (analysis of influence of sodium citrate buffer pH); Aspergillus fumigatus [Valino 2000]
- 3.6-7; Komagataeibacter xylinus [Tahara 1998]
- 5-5.5 (for 1 h, at 50ºC); Chaetomium globosum [El-Gindy 2003]
- 5-6 (P-42, retains more than 70% of its maximum activity); Irpex lacteus [Hamada 2001]
- 5-8 (50°C, 1 h, less than 15% loss of activity); Thermomonospora sp. [Jagtap 2005]
- 5-8 (when incubated at 40°C for 12 h with no substrate); Clostridium cellulovorans [Kosugi 2006]
- 5.5-8; Ruminococcus albus [Ohmiya 1988b]
- 6-7.5 (most stable at pH 6-7.5); Ruminococcus albus [Ohmiya 1988a]
- 6-8 (retains 80% activity); Fibrobacter succinogenes subsp. succinogenes S85 [Qi 2008]

Thermal stability:
- 25-40 °C (P-42, pH 5.0, retains more than 80% of its maximum activity); Irpex lacteus [Hamada 2001]
- 25-55 °C (Ex-1, pH 5.0, retains more than 80% of its maximum activity); Irpex lacteus [Hamada 2001]
- 30 °C (inactivated above 50°C); Komagataeibacter xylinus [Tahara 1998]
- 30 °C (stable below 30°C); Ruminococcus albus, Komagataeibacter xylinus [Ohmiya 1988a, Tahara 1998, Ohmiya 1988b]
- 30-45 °C (for 1 h, pH 5.2); Chaetomium globosum [El-Gindy 2003]
- 37 °C (10% activity loss after 3 h at 37°C); Ruminococcus albus [Ware 1990]
- 37 °C (20% activity loss after 10 min, 75% activity loss after 15 h at 37°C); Ruminococcus albus [Ohmiya 1988b]
- 40-50 °C (decreases markedly above 50ºC); Thermobifida fusca [Irwin 2000]
- 40-60 °C (loses none of its activity for a period of up to 5 h); Aspergillus niger [Bravo 2000]
- 43 °C (Tm-value); uncultured rumen bacterium [Bao 2012]
- 45 °C (40% activity retained after incubation for 1 h); uncultured rumen bacterium [Bao 2012]
- 45 °C (stable after 1 h incubation); uncultured rumen bacterium [Bao 2012]
- 50 °C (15 h, enzyme retains complete activity of hydrolyzing xylan and carboxymethylcellulose); Thermomonospora sp. [Jagtap 2005]
- 50 °C (Tm-value, retained 50% activity after 20 min incubation); uncultured rumen bacterium [Bao 2012]
- 50 °C (both isoenzymes stable below 50°C); Irpex lacteus [Hamada 1999]
- 50 °C (loses less than 3% activity after 7 hours at 50°C); Trichoderma reesei [Schmid 1989]
- 50 °C (stable at 50°C, activity loss above 70°C); Talaromyces funiculosus [Wood 1982]
- 50-70 °C (at 70°C, 65°C, 60°C, and 50°C the enzyme retains 50% of the initial activity after 2, 10, 16, and 35 min, respectively); Stereum hirsutum [Nguyen 2010]
- 55 °C (stable below 55°C); Nakazawaea wickerhamii [Himmel 1986]
- 60 °C (the melting temperature of the enzyme is at 60°C); uncultured bacterium [Bao 2011]
- 70 °C (undergoes considerable deactivation within quite a short time); Aspergillus niger [Bravo 2000]
- 70-90 °C (the hydrolyzing activity is not diminished up to 10 days at 70°C or 75°C. The half-lives of the recombinant enzyme are about 200 and 113 h at 80°C and 85°C, respectively. The enzyme activity is drastically reduced at 90°C); Fervidobacterium islandicum [Jeong 2017]
- 80 °C (half-life: 20 min); Thermomonospora sp. [Jagtap 2005]
- 95 °C (50% activity loss after 30 min at 95°C); Thermotoga maritima [Bronnenmeier 1995]

Storage:
- -20ºC or -80ºC, 0.5 mM dithiothreitol; Vibrio cholerae serotype O1 [Park 2002]

Organic solvents:
- Ethanol (5% (v/v), 100.8% activity compared to activity without addition of ethanol, 1.25 mM 4-nitrophenyl-beta-D-glucopyranoside as substrate, pH 4.6, 40°C); uncultured rumen bacterium [Bao 2012]
- Ethanol (5% (v/v), 158.4% activity compared to activity without addition of ethanol, 1.25 mM 4-nitrophenyl-beta-D-glucopyranoside as substrate, pH 4.6, 42°C); uncultured rumen bacterium [Bao 2012]
- Methanol (5% (v/v), 108.2% activity compared to activity without addition of methanol, 1.25 mM 4-nitrophenyl-beta-D-glucopyranoside as substrate, pH 4.6, 40°C); uncultured rumen bacterium [Bao 2012]
- Methanol (5% (v/v), 141% activity compared to activity without addition of methanol, 1.25 mM 4-nitrophenyl-beta-D-glucopyranoside as substrate, pH 4.6, 42°C); uncultured rumen bacterium [Bao 2012]

Crystal structure:
- combination of the immunoglobulin-like module and the catalytic module and complex of inactive mutant with cellotetraose, modified microbatch crystallization under oil at 0ΒΊC; Acetivibrio thermocellus [Schubot 2004]
- molecular docking studies for the enzyme with the substrates cellobiose and 4-nitrophenyl beta-D-glucopyranoside. The essential catalytic residues of RuBG3B are D272 and E481. Besides D88, K193, H194, and R160 also form hydrogen bonds with substrates and are conservative. The active center for beta-glucosidic and beta-xylosidic substrates are the same and the bifunctional activity should come from one functional domain. RuBG3A and RuBG3B exhibit higher scores in the docking analysis against 4-nitrophenyl-beta-D-glucopyranoside than against 4-nitrophenyl-beta-D-xylopyranoside, indicating a larger affinity between the enzymes and 4-nitrophenyl-beta-D-glucopyranoside, which is consistent with the kinetic parameters; uncultured rumen bacterium [Bao 2012]
- molecular docking studies for the enzyme with the substrates cellobiose and 4-nitrophenyl-beta-D-glucopyranoside. The essential catalytic residues of RuBG3A are D297 and E499. Besides D113, K218, H219, and R185 also form hydrogen bonds with substrates and are condervative. The active center for beta-glucosidic and beta-xylosidic substrates are the same and the bifunctional activity should come from one functional domain. RuBG3A and RuBG3B exhibit higher scores in the docking analysis against 4-nitrophenyl-beta-D-glucopyranoside than against 4-nitrophenyl-beta-D-xylopyranoside, indicating a larger affinity between the enzymes and 4-nitrophenyl-beta-D-glucopyranoside, which is consistent with the kinetic parameters; uncultured rumen bacterium [Bao 2012]
- resolution 2.0 A; Cellulomonas fimi [Bedarkar 1992]

Cloning:
- Escherichia coli; Irpex lacteus, Cellulomonas fimi, Caldicellulosiruptor bescii, Pseudomonas fluorescens, Ruminococcus albus, Prevotella ruminicola [Hamada 1999, Bedarkar 1992, Zverlov 1998, Rixon 1992, Ware 1990, Gilkes 1988, Wulff-Strobel 1995]
- Escherichia coli and Streptomyces lividans; Thermobifida fusca [Zhang 2000]
- Escherichia coli and Streptomyces lividans, expression in Streptomyces lividans; Thermobifida fusca [Irwin 2000]
- expressed in Escherichia coli and purified; uncultured rumen bacterium [Bao 2012]
- expressed in Escherichia coli BL21(DE3) cells; uncultured bacterium, Trichoderma virens, Paenibacillus curdlanolyticus, Fervidobacterium islandicum [Bao 2011, Zeng 2018, Sermsathanaswadi 2017, Jeong 2017]
- expression in Escherichia coli; Clostridium cellulovorans, Cellulomonas fimi [Kosugi 2006, Tesic 2007]
- into vector pET30a and expressed in Escherichia coli BL21(DE3); Fibrobacter succinogenes subsp. succinogenes S85 [Qi 2008]
- overexpression in Escherichia coli; Vibrio cholerae serotype O1 [Park 2002]

Purification:
- 12fold; Thermoclostridium stercorarium [Bronnenmeier 1991]
- 154.84fold; Ruminiclostridium papyrosolvens [Sharmila 1998]
- 15fold; Sporotrichum pulverulentum [Eriksson 1975]
- 3368fold; Komagataeibacter xylinus [Tahara 1998]
- 39fold; Ruminococcus albus [Ohmiya 1988b]
- 4.8fold; Caldicellulosiruptor bescii [Zverlov 1998]
- 520fold; Ruminococcus albus [Ohmiya 1988a]
- 66.7fold; Ruminococcus albus [Ware 1990]
- ammonium sulfate precipitation, Macro-Prep DEAE column chromatography, methyl hydrophobic-interaction column chromatography, and Superdex 200 gel filtration; Gecarcoidea natalis [Allardyce 2010]
- by nickel affinity chromatography and gel filtration chromatography; Acetivibrio thermocellus [Schubot 2004]
- catalytic and cellulose binding domains by cellulose FPLC column chromatography, ultrafiltration and papain treatment; Cellulomonas fimi [Tesic 2007]
- centrifugation, streptomycin sulfate precipitation, ammonium sulfate fractionation, DEAE column chromatography, IMAC-Zn2+ chromatography; Vibrio cholerae serotype O1 [Park 2002]
- cloned Cel48A, centrifugation, phenylmethanesulfonyl fluoride and ammonium sulfate fractionation, phenyl-Sepharose column, Q-Sepharose column; Thermobifida fusca [Irwin 2000]
- gel filtration; Irpex lacteus [Hamada 2001]
- native Cel48A, HPLC; Thermobifida fusca [Irwin 2000]
- Ni-nitrilotriacetatic acid agarose column chromatography; Clostridium cellulovorans [Kosugi 2006]
- Ni-NTA column chromatography; Fervidobacterium islandicum [Jeong 2017]
- Ni-NTA resincolumn chromatography; uncultured bacterium [Bao 2011]
- Ni2+ affinity column chromatography; Trichoderma virens [Zeng 2018]
- precipitation with acetone, gel filtration chromatography on Sephadex G-100 and DEAE-cellulose chromatography, 47.14fold; Chaetomium globosum [El-Gindy 2003]
- Profinia affinity chromatography protein purification system; Paenibacillus curdlanolyticus [Sermsathanaswadi 2017]
- recombinant enzyme; uncultured rumen bacterium [Bao 2012]
- Superdex 200 gel filtration; Stereum hirsutum [Nguyen 2010]
- TSC by ammonium sulfate fractionation, ion exchange chromatography, and gel filtration; Thermomonospora sp. [Jagtap 2009]
- wild-type and mutants purified by immobilized metal affinity chromatography. Wild-type further purified by gel filtration; Fibrobacter succinogenes subsp. succinogenes S85 [Qi 2008]

Renaturation:
- denaturation studies using GdnCl indicate that TSC folds through a partially folded state that resembles molten globule at 1.8 M GdnCl. alpha-Crystallin chaperone-mediated in vitro folding, molecular mechanism, overview. Reconstitution of the active TSC is observed in 50 mM sodium phosphate buffer, pH 7.0, on cooling the alpha-crystallin-TSC-m complex to 4°C. Addition of alpha-crystallin to the molten globule-like intermediate of TSC complex initiates the refolding of TSC with 69% recovery of the biological activity of the enzyme; Thermomonospora sp. [Jagtap 2009]

Application:
- obtaining of renewable energy; Acetivibrio thermocellus [Schubot 2004]
- analysis (tandem mass spectrometry to compare gas-phase and solution binding of small-molecule inhibitors to the wild type and three mutant forms of Cex); Cellulomonas fimi [Tesic 2007]
- biofuel production (the enzyme can be used for hydrolysis of cellulosic and hemicellulosic biomass substrates for biofuel production); Fervidobacterium islandicum [Jeong 2017]
- biotechnology (hydrolysis of lignocellulosic materials); Chaetomium globosum [El-Gindy 2003]
- energy production (ethanol production from concentrated agricultural waste corncob); Trichoderma reesei [Chen 2007]

Names used:
- 1,4-beta-D-glucan glucanohydrolase; Thermomonospora sp., Gecarcoidea natalis [Jagtap 2009, Allardyce 2010]
- 1,4-beta-D-glucan glucohydrolase; Fibrobacter succinogenes subsp. succinogenes S85 [Qi 2008]
- b-glucan glucohydrolase (extracellular non-cellulosomal beta-glucan glucohydrolase); Clostridium cellulovorans [Kosugi 2006]
- beta-(1-4)-glucanase; Fervidobacterium islandicum [Jeong 2017]
- beta-1,4-glucosidase; Aspergillus niger, Vibrio cholerae serotype O1, Stereum hirsutum [Bravo 2000, Park 2002, Nguyen 2010, Abdella 2016]
- beta-glucosidase; Vibrio cholerae serotype O1, uncultured rumen bacterium [Park 2002, Bao 2012]
- beta-glucosidase/xylosidase (bifunctional, belongs to to the glycoside hydrolase 3 familiy, GH3); uncultured rumen bacterium [Bao 2012]
- Bgl; Stereum hirsutum, Aspergillus niger [Nguyen 2010, Abdella 2016]
- BglA; Vibrio cholerae serotype O1, Clostridium cellulovorans [Park 2002, Kosugi 2006]
- Carboxymethyl cellulase; Thermomonospora sp. [Jagtap 2009]
- CbhA; Acetivibrio thermocellus [Schubot 2004]
- Cel48A; Thermobifida fusca [Irwin 2000]
- Cel9A; Thermobifida fusca [Chir 2011]
- Cel9D; Fibrobacter succinogenes subsp. succinogenes S85 [Qi 2008]
- cellobiase; Aspergillus niger, Vibrio cholerae serotype O1 [Bravo 2000, Park 2002, Abdella 2016]
- cellobiohydrolase; Acetivibrio thermocellus [Schubot 2004]
- Cellulase; Trichoderma reesei [Chen 2007]
- Cex; Cellulomonas fimi [Tesic 2007]
- endo-1,4-beta-D-glucanase; Trichoderma virens [Zeng 2018]
- endo/exocellulase; Thermobifida fusca, uncultured bacterium [Chir 2011, Bao 2011]
- Ex-1 (native enzyme); Irpex lacteus [Hamada 2001]
- exo-1,4-beta-glucanase; Chaetomium globosum [El-Gindy 2003]
- exo-beta-1,4-glucanase; Aspergillus fumigatus [Valino 2000]
- exo-bets-1,4-glucanase; uncultured bacterium [Bao 2011]
- exocellulase; Acetivibrio thermocellus, Thermobifida fusca, Neurospora crassa, Aspergillus sp., Penicillium sp., Exophiala sp., Trichoderma reesei, Phanerodontia chrysosporium, Cladosporium sp., Alternaria sp., Fusarium sp., Aureobasidium sp., Chloridium sp., Trichoderma sp., Phoma sp., Postia placenta, Bipolaris sp., Epicoccum sp., Dothideomycetes sp., Microdochium sp., Nigrospora sp., Arthrinium sp., Cephalosporium sp., Sporothrix sp., Minimidochium sp. TMS-2011, Cordyceps sp. [Schubot 2004, Irwin 2000, Shrestha 2015]
- exocellulase I; Irpex lacteus [Hamada 2001]
- exoglucanase; Chaetomium globosum [El-Gindy 2003]
- family 9 glycoside hydrolase; Fibrobacter succinogenes subsp. succinogenes S85 [Qi 2008]
- family-1 glycosyl hydrolase; Clostridium cellulovorans [Kosugi 2006]
- FiG; Fervidobacterium islandicum [Jeong 2017]
- GH9; Fibrobacter succinogenes subsp. succinogenes S85 [Qi 2008]
- glucan 1,4-beta-glucosidase; Clostridium cellulovorans, Trichoderma reesei, Cellulomonas fimi [Kosugi 2006, Chen 2007, Tesic 2007]
- glucohydrolase; Gecarcoidea natalis [Allardyce 2010]
- NA23_08975; Fervidobacterium islandicum [Jeong 2017]
- P-42 (core fragment); Irpex lacteus [Hamada 2001]
- Rubg3A (gene name, together with Rubg3B, beta-glucosidase/xylosidase activity, EC 3.2.1.37 and 3.2.1.74); uncultured rumen bacterium [Bao 2012]
- Rubg3B (gene name, together with Rubg3A, beta-glucosidase/xylosidase activity, EC 3.2.1.37 and 3.2.1.74); uncultured rumen bacterium [Bao 2012]
- Rucel5B; uncultured bacterium [Bao 2011]
- TSC; Thermomonospora sp. [Jagtap 2009]
- Xyn10E (bifunctional recombinant enzyme with xylanase and beta-glucanase activities); Paenibacillus curdlanolyticus [Sermsathanaswadi 2017]

References:
[Himmel 1986] Himmel, M.E.; Tucker, M.P.; Lastick, S.M.; Oh, K.K.; Fox, J.W.; Spindler, D.D.; Grohmann, K. Isolation and characterization of a 1,4-beta-D-glucan glucohydrolase from the yeast, Torulopsis wickerhamii (1986), J. Biol. Chem., 261, 12948-12955.
[Ohmiya 1988a] Ohmiya, K.; Shimizu, S. beta-Glucosidase from Ruminococcus albus (1988), Methods Enzymol., 160, 408-414.
[Rao 1989] Rao, M.; Mishra, C. Glucohydrolase from Penicillium funiculosum (1989), Appl. Microbiol. Biotechnol., 30, 130-134.
[Schmid 1989] Schmid, G.; Wandrey, C. Characterization of a cellodextrin glucohydrolase with soluble oligomeric substrates: Experimental results and modeling of concentration-time-course data (1989), Biotechnol. Bioeng., 33, 1445-1460.
[Eriksson 1975] Eriksson, K.E.; Petterson, B. Extracellular enzyme system utilized by the fungus Sporotrichum pulverulentum (Chrysosporium lignorum) for the breakdown of cellulose. 3. Purification and physico-chemical characterization of an exo-1,4-beta-glucanase (1975), Eur. J. Biochem., 51, 213-218.
[Wood 1982] Wood, T.M.; McCrae, S.I. Purification and some properties of a (1-4)-beta-D-glucan glucohydrolase associated with the cellulase from the fungus Penicillium funiculosum (1982), Carbohydr. Res., 110, 291-303.
[Tahara 1998] Tahara, N.; Tonouchi, N.; Yano, H.; Yoshinaga, F. Purification an characterization of exo-1,4-beta-glucosidase from Acetobacter xylinum BPR2001 (1998), J. Ferment. Bioeng., 85, 589-594.
[Hamada 1999] Hamada, N.; Ishikawa, K.; Fuse, N.; Kodaira, R.; Shimosaka, M.; Amano, Y.; Kanda, T.; Okazaki, M. Purification, characterization and gene analysis of exo-cellulase II (Ex-2) from the white rot basidiomycete Irpex lacteus (1999), J. Biosci. Bioeng., 87, 442-451.
[Bedarkar 1992] Bedarkar, S.; Gilkes, N.R.; Kilburn, D.G.; Kwan, E.; Rose, D.R.; Miller Jr., R.C.; Warren, R.A.J.; Withers, S.G. Crystallization and preliminary X-ray diffraction analysis of the catalytic domain fo Cex, an exo-beta-1,4-glucanase and beta-1,4-xylanase from the bacterium Cellulomonas fimi (1992), J. Mol. Biol., 228, 693-695.
[Doerner 1994] Doerner, K.C.; Gardner, R.M.; Schook, L.B.; Mackie, R.I.; White, B.A. Inhibition of the exo-beta-1,4-glucanase from Ruminococcus flavefaciens FD-1 by a specific monoclonal antibody (1994), Enzyme Microb. Technol., 16, 2-9.
[Zverlov 1998] Zverlov, V.; Mahr, S.; Riedel, K.; Bronnenmeier, K. Properties and gene structure of a bifunctional celluloytic enzyme (CelA) from the extreme thermophile 'Anaerocellum thermophilum' with separate glycosyl hydrolase family 9 and 48 catalytic domains (1998), Microbiology, 144, 457-465.
[Zhang 2000] Zhang, S.; Irwin, D.C.; Wilson, D.B. Site-directed mutation of noncatalytic residues of Thermobifida fusca exocellulase Cel6B (2000), Eur. J. Biochem., 267, 3101-3115.
[Rixon 1992] Rixon, J.E.; Ferreira, L.M.A.; Durrant, A.J.; Laurie, J.I.; Hazlewood, G.O.; Gilbert, H.J. Characterization of the gene celD and its encoded product 1,4-beta-D-glucan glucohydrolase D from Pseudomonas fluorescens subsp. cellulosa (1992), Biochem. J., 285, 947-955.
[Sharmila 1998] Sharmila, T.; Sreeramulu, G.; Nand, K. Purification and characterization of beta-1,4-glucosidase from Clostridium papyrosolvens (1998), Biotechnol. Appl. Biochem., 27, 175-179.
[Bronnenmeier 1995] Bronnenmeier, K.; Kern, A.; Liebl, W.; Staudenbauer, W.L. Purification of Thermotoga maritima enzymes for the degradation of cellulosic materials (1995), Appl. Environ. Microbiol., 61, 1399-1407.
[Ware 1990] Ware, C.E.; Lachke, A.H.; Gregg, K. Mode of action and substrate specificity of a purified exo-1,4-beta-D-glucosidase cloned from the cellulolytic bacterium Ruminococcus albus AR67 (1990), Biochem. Biophys. Res. Commun., 171, 777-786.
[Ohmiya 1988b] Ohmiya, K.; Shimizu, S. Cellobiosidase from Ruminococcus albus (1988), Methods Enzymol., 160, 391-398.
[Gilkes 1988] Gilkes, N.R.; Warren, A.J.; Miller Jr., R.C.; Kilburn, D.G. Precise excision of the cellulose binding domains from two Cellulomonas fimi cellulases by a homologous protease an the effect on catalysis (1988), J. Biol. Chem., 263, 10401-10407.
[Wulff-Strobel 1995] Wulff-Strobel, C.R.; Wilson, D.B. Cloning, sequencing, and characterization of a membrane-associated Prevotella ruminicola B14 beta-glucosidase with cellodextrinase and cyanoglycosidase activities (1995), J. Bacteriol., 177, 5884-5890.
[Bronnenmeier 1991] Bronnenmeier, K.; Rucknagel, K.P.; Staudenbauer, W.L. Purification and properties of a novel type of exo-1,4-beta-glucanase (avicelase II) from the cellulolytic thermophile Clostridium stercorarium (1991), Eur. J. Biochem., 200, 379-385.
[El-Gindy 2003] El-Gindy, A.A.; Saad, R.R.; Fawzi, E. Purification and some properties of exo-1,4-beta-glucanase from Chaetomium olivaceum (2003), Acta Microbiol. Pol., 52, 35-44.
[Schubot 2004] Schubot, F.D.; Kataeva, I.A.; Chang, J.; Shah, A.K.; Ljungdahl, L.G.; Rose, J.P.; Wang, B.C. Structural Basis for the exocellulase activity of the cellobiohydrolase CbhA from Clostridium thermocellum (2004), Biochemistry, 43, 1163-1170.
[Valino 2000] Valino, E.; Medina, I.; Dustet, J. Characterization and optimization of the exo beta 1-4 glucanase enzyme of the Aspergillus fumigatus 155 v cellulolytic fungus strain (2000), Cuban J. Agric. Sci., 34, 227-236.
[Bravo 2000] Bravo, V.; Paez, M.P.; Aoulad, M.; Reyes, A. The influence of temperature upon the hydrolysis of cellobiose by beta-1,4-glucosidases from Aspergillus niger (2000), Enzyme Microb. Technol., 26, 614-620.
[Irwin 2000] Irwin, D.C.; Zhang, S.; Wilson, D.B. Cloning, expression and characterization of a family 48 exocellulase, Cel48A, from Thermobifida fusca (2000), Eur. J. Biochem., 267, 4988-4997.
[Park 2002] Park, J.K.; Wang, L.X.; Patel, H.V.; Roseman, S. Molecular cloning and characterization of a unique beta-glucosidase from Vibrio cholerae (2002), J. Biol. Chem., 277, 29555-29560.
[Hamada 2001] Hamada, N.; Kodaira, R.; Nogawa, M.; Shinji, K.; Ito, R.; Amano, Y.; Shimosaka, M.; Kanda, T.; Okazaki, M. Role of cellulose-binding domain of exocellulase I from white rot basidiomycete Irpex lacteus (2001), J. Biosci. Bioeng., 91, 359-362.
[Jagtap 2005] Jagtap, S.; Rao, M. Purification and properties of a low molecular weight 1,4-beta-d-glucan glucohydrolase having one active site for carboxymethyl cellulose and xylan from an alkalothermophilic Thermomonospora sp (2005), Biochem. Biophys. Res. Commun., 329, 111-116.
[Kosugi 2006] Kosugi, A.; Arai, T.; Doi, R.H. Degradation of cellulosome-produced cello-oligosaccharides by an extracellular non-cellulosomal beta-glucan glucohydrolase, BglA, from Clostridium cellulovorans (2006), Biochem. Biophys. Res. Commun., 349, 20-23.
[Chen 2007] Chen, M.; Xia, L.; Xue, P. Enzymatic hydrolysis of corncob and ethanol production from cellulosic hydrolysate (2007), Int. Biodeter. Biodegrad., 59, 85-89.
[Tesic 2007] Tesic, M.; Wicki, J.; Poon, D.K.; Withers, S.G.; Douglas, D.J. Gas phase noncovalent protein complexes that retain solution binding properties: Binding of xylobiose inhibitors to the beta-1, 4 exoglucanase from Cellulomonas fimi (2007), J. Am. Soc. Mass Spectrom., 18, 64-73.
[Qi 2008] Qi, M.; Jun, H.S.; Forsberg, C.W. Cel9D, an atypical 1,4-beta-D-glucan glucohydrolase from Fibrobacter succinogenes: characteristics, catalytic residues, and synergistic interactions with other cellulases (2008), J. Bacteriol., 190, 1976-1984.
[Jagtap 2009] Jagtap, S.; Rao, M. Fluorescence study on interactions of alpha-crystallin with the molten globule state of 1, 4-beta-D-glucan glucanohydrolase from Thermomonospora sp. induced by guanidine hydrochloride (2009), J. Fluoresc., 19, 967-973.
[Nguyen 2010] Nguyen, N.P.; Lee, K.M.; Lee, K.M.; Kim, I.W.; Kim, Y.S.; Jeya, M.; Lee, J.K. One-step purification and characterization of a beta-1,4-glucosidase from a newly isolated strain of Stereum hirsutum (2010), Appl. Microbiol. Biotechnol., 87, 2107-2116.
[Chir 2011] Chir, J.L.; Wan, C.F.; Chou, C.H.; Wu, A.T. Hydrolysis of cellulose in synergistic mixtures of beta-glucosidase and endo/exocellulase Cel9A from Thermobifida fusca (2011), Biotechnol. Lett., 33, 777-782.
[Allardyce 2010] Allardyce, B.J.; Linton, S.M.; Saborowski, R. The last piece in the cellulase puzzle: the characterisation of beta-glucosidase from the herbivorous gecarcinid land crab Gecarcoidea natalis (2010), J. Exp. Biol., 213, 2950-2957.
[Bao 2011] Bao, L.; Huang, Q.; Chang, L.; Zhou, J.; Lu, H. Screening and characterization of a cellulase with endocellulase and exocellulase activity from yak rumen metagenome (2011), J. Mol. Catal. B, 73, 104-110.
[Bao 2012] Bao, L.; Huang, Q.; Chang, L.; Sun, Q.; Zhou, J.; Lu, H. Cloning and characterization of two beta-glucosidase/xylosidase enzymes from yak rumen metagenome (2012), Appl. Biochem. Biotechnol., 166, 72-86.
[Shrestha 2015] Shrestha, P.; Ibanez, A.B.; Bauer, S.; Glassman, S.I.; Szaro, T.M.; Bruns, T.D.; Taylor, J,W. Fungi isolated from Miscanthus and sugarcane: biomass conversion, fungal enzymes, and hydrolysis of plant cell wall polymers (2015), Biotechnol. Biofuels, 8, 38.
[Takashima 1996] Takashima, S.; Nakamura, A.; Masaki, H.; Uozumi, T. Purification and characterization of cellulases from Humicola grisea (1996), Biosci. Biotechnol. Biochem., 60, 77-82 .
[Abdella 2016] Abdella, A.; Mazeed, T.; El-Baz, A.; Yang, S. Production of beta-glucosidase from wheat bran and glycerol by Aspergillus niger in stirred tank and rotating fibrous bed bioreactors (2016), Process Biochem., 51, 1331-1337 .
[Zeng 2018] Zeng, R.; Hu, Q.; Yin, X.Y.; Huang, H.; Yan, J.B.; Gong, Z.W.; Yang, Z.H. Cloning a novel endo-1,4-beta-D-glucanase gene from Trichoderma virens and heterologous expression in E. coli (2018), AMB Express, 6, 108 .
[Sermsathanaswadi 2017] Sermsathanaswadi, J.; Baramee, S.; Tachaapaikoon, C.; Pason, P.; Ratanakhanokchai, K.; Kosugi, A. The family 22 carbohydrate-binding module of bifunctional xylanase/beta-glucanase Xyn10E from Paenibacillus curdlanolyticus B-6 has an important role in lignocellulose degradation (2017), Enzyme Microb. Technol., 96, 75-84 .
[Jeong 2017] Jeong, W.S.; Seo, D.H.; Jung, J.H.; Jung, D.H.; Lee, D.W.; Park, Y.S.; Park, C. Enzymatic characteristics of a highly thermostable beta-(1-4)-glucanase from Fervidobacterium islandicum AW-1 (KCTC 4680) (2017), J. Microbiol. Biotechnol., 27, 271-276 .